# Aspartokinase, chloroplastic

Organism: Arabidopsis thaliana

## Subunits
Bifunctional aspartokinase/homoserine dehydrogenase 1, chloroplastic (AKHSDH1, UniProt Q9SA18), EC 2.7.2.4; 1.1.1.3
Bifunctional aspartokinase/homoserine dehydrogenase 2, chloroplastic (AKHSDH2, UniProt O81852), EC 2.7.2.4; 1.1.1.3
Aspartokinase 1, chloroplastic (AK1, UniProt Q9LYU8), EC 2.7.2.4. Involved in the first step of essential amino acids lysine, threonine, methionine and isoleucine synthesis via the aspartate-family pathway.
Aspartokinase 2, chloroplastic (AK2, UniProt O23653), EC 2.7.2.4. Involved in the first step of essential amino acids lysine, threonine, methionine and isoleucine synthesis via the aspartate-family pathway.
Aspartokinase 3, chloroplastic (AK3, UniProt Q9S702), EC 2.7.2.4. Involved in the first step of essential amino acids lysine, threonine, methionine and isoleucine synthesis via the aspartate-family pathway.

## Reactions catalysed
L-Aspartic acid + Adenosine triphosphate => Adenosine diphosphate + L-Aspartyl-4-phosphate
L-Aspartate-semialdehyde + Hydrogen Ion + NADPH => NADP + L-Homoserine